Sphingomyelins
Sus scrofa, Comparative Toxicogenomics Database, MeSH D013109

Effects on cell and tissue processes:
- [Bungarotoxins affects metabolic process] which results in increased abundance of Sphingomyelins, in Serum (PMID 34343594)
- [deoxynivalenol affects regulation of metabolic process] which results in increased abundance of Sphingomyelins, in Serum (PMID 35307453)
